MNXR200203: reaction in the MetaNetX namespace

Reaction: 4-amino-2-oxobut-3-enoate (MNXM1206732) + formate (MNXM39) = 4-formamido-2-oxobut-3-enoate (MNXM1559965) + H2O (WATER)
Mass and charge balanced.
Compounds:
- 4-amino-2-oxobut-3-enoate (MNXM1206732; metacycM:CPD-26216), C4H5NO3, charge 0, SMILES [NH3+]/C=C/C(=O)C(=O)[O-]
- formate (MNXM39; chebi:15740), CHO2, charge -1, SMILES [H]C(=O)[O-]
- 4-formamido-2-oxobut-3-enoate (MNXM1559965; metacycM:CPD-26210), C5H4NO4, charge -1, SMILES O=CN/C=C/C(=O)C(=O)[O-]
- H2O (WATER; mnx:WATER), H2O, charge 0, SMILES [H]O[H]
EC numbers: 3.5.1

The same reaction in each source database:
- MetaCyc RXN-23668: 4-formamido-2-oxobut-3-enoate + H2O => 4-amino-2-oxobut-3-enoate + formate
